Konduru2020 - Genome-scale metabolic reconstruction and in silico analysis of rice leaf blight pathogen, Xanthomonas oryzae (BioModels MODEL1912100001): genome-scale metabolic model of Xanthomonas oryzae
Genome-scale metabolic reconstruction and in silico analysis of rice leaf blight pathogen, Xanthomonas oryzae

The model has 1043 reactions, 861 metabolites and 655 genes. Metabolites by compartment: cytosol or cell or cytosol 764, extra-organism 97.

Subsystems (reactions, genes):
- Extracellular transport reactions: 131, 35
- Exchange reaction: 105, 0
- Fatty acid biosynthesis: 91, 18
- Purine metabolism, Pyrimidine metabolism: 90, 52
- Cysteine and methionine metabolism: 35, 21
- Phenylalanine, tyrosine and tryptophan biosynthesis: 34, 36
- Cell Envelope Biosynthesis: 31, 12
- Starch and sucrose metabolism: 23, 24
- Porphyrin and chlorophyll metabolism: 22, 20
- Arginine and proline metabolism: 22, 17
- Folate metabolism: 21, 23
- Aminoacyl-tRNA biosynthesis: 20, 22
- Pyruvate metabolism: 18, 18
- Glycolysis / Gluconeogenesis: 16, 20
- Alanine, aspartate and glutamate metabolism: 15, 16
- Nicotinate and nicotinamide metabolism: 15, 9
- Glycine, serine and threonine metabolism: 15, 18
- Histidine metabolism: 15, 13
- Pentose phosphate pathway: 15, 16
- Amino sugar and nucleotide sugar metabolism: 14, 19
- Pantothenate and CoA biosynthesis: 14, 11
- Valine, leucine and isoleucine degradation: 14, 10
- Pentose and glucuronate interconversions: 13, 11
- Riboflavin metabolism: 12, 10
- Vitamin B6 metabolism: 12, 7
- Citrate cycle: 12, 17
- Benzoate degradation: 12, 11
- Lysine biosynthesis: 12, 13
- Unassigned: 11, 15
- Valine, leucine and isoleucine biosynthesis: 11, 11
- Terpenoid backbone biosynthesis: 11, 9
- Galactose metabolism: 10, 8
- Xanthan Biosynthesis: 10, 8
- Oxidative phosphorylation: 9, 35
- Butanoate metabolism: 9, 11
- Peptidoglycan biosynthesis: 9, 7
- Ubiquinone Biosynthesis: 9, 7
- Sulfur metabolism: 8, 9
- Biotin metabolism: 8, 5
- Glutathione metabolism: 7, 8
- Glycerophospholipid metabolism: 7, 8
- Propanoate metabolism: 6, 4
- Thiamine metabolism: 6, 5
- Fructose and mannose metabolism: 6, 9
- Ascorbate Metabolism: 6, 6
- beta-Alanine metabolism: 5, 5
- Glyoxylate and dicarboxylate metabolism: 5, 7
- Inositol phosphate metabolism: 5, 5
- Lipopolysaccharide biosynthesis: 5, 5
- DSF biosynthesis: 4, 0
- Glycerophospholipid Metabolism: 4, 6
- Nitrogen Metabolism: 3, 4
- D-glutamine and D-glutamate metabolism: 3, 2
- Microbial metabolism in diverse environments: 3, 5
- Polyketide sugar unit biosynthesis: 3, 3
- D-Alanine metabolism: 2, 3
- Xenobiotics biodegradation and metabolism: 2, 3
- Lipoic acid metabolism: 2, 2
- Nitrogen metabolism: 1, 1
- Sorbitol Biosynthesis: 1, 1
- Xanthomonidin Biosynthesis: 1, 1
- lumped reaction: 1, 0
- Biomass formation: 1, 0

Biomass reaction BIOMASS: 0.05 5-Methyltetrahydrofolate + 5e-05 Acetyl-CoA + 0.656 L-Alanine + 0.233 L-Arginine + 0.227 L-Asparagine + 0.227 L-Aspartate + 45.7318 ATP + 0.000129 Cardiolipin (Ecoli) + 6e-06 Coenzyme A + 0.119 CTP + 0.034 L-Cysteine + 0.0236 dATP + 0.0414 dCTP + 0.0414 dGTP + 0.0236 dTTP + 1e-05 Flavin adenine dinucleotide oxidized + 0.22 L-Glutamine + 0.22 L-Glutamate + 0.473 Glycine + 0.1542 Glycogen + 0.138 GTP + 45.5608 H2O + 0.085 L-Histidine + 0.168 L-Isoleucine + 0.372 L-Leucine + 0.0084 lipopolysaccharide (Ecoli) + 0.193 L-Lysine + 0.037 L-Methionine + 0.00215 Nicotinamide adenine dinucleotide + 5e-05 Nicotinamide adenine dinucleotide - reduced + 0.00013 Nicotinamide adenine dinucleotide phosphate + 0.0004 Nicotinamide adenine dinucleotide phosphate - reduced + 0.001935 Phosphatidylethanolamine (ecoli) + 0.0276 Peptidoglycan subunit of Escherichia coli + 0.000464 Phosphatidylglycerol (Ecoli) + 0.139 L-Phenylalanine + 0.187 L-Proline + 5.2e-05 phosphatidylserine (Ecoli) + 0.035 Putrescine + 0.255 L-Serine + 0.007 Spermidine + 3e-06 Succinyl-CoA + 0.261 L-Threonine + 0.038 L-Tryptophan + 0.11 L-Tyrosine + 0.003 UDPglucose + 0.1 UTP + 0.285 L-Valine => 45.5608 ADP + Biomass + 45.5603 H+ + 45.5628 Phosphate + 0.7302 Diphosphate